Suppressor of fused homolog (SUFU) (Suppressor of fused homolog, SUFU, UniProt Q9UMX1)

Organism: Homo sapiens

Reactions it takes part in:
Suppressor of fused homolog (SUFU) + DYRK1A+DYRK1B complex => Zinc finger protein GLI1

Function:
Negative regulator in the hedgehog/smoothened signaling pathway. Down-regulates GLI1-mediated transactivation of target genes (PubMed:15367681, PubMed:24311597, PubMed:24217340). Down-regulates GLI2-mediated transactivation of target genes (PubMed:24311597, PubMed:24217340). Part of a corepressor complex that acts on DNA-bound GLI1. May also act by linking GLI1 to BTRC and thereby targeting GLI1 to degradation by the proteasome. Sequesters GLI1, GLI2 and GLI3 in the cytoplasm, this effect is overcome by binding of STK36 to both SUFU and a GLI protein (PubMed:10806483, PubMed:24217340). Negative regulator of beta-catenin signaling. Regulates the formation of either the repressor form (GLI3R) or the activator form (GLI3A) of the full-length form of GLI3 (GLI3FL). GLI3FL is complexed with SUFU in the cytoplasm and is maintained in a neutral state. Without the Hh signal, the SUFU-GLI3 complex is recruited to cilia, leading to the efficient processing of GLI3FL into GLI3R. When Hh signaling is initiated, SUFU dissociates from GLI3FL and the latter translocates to the nucleus, where it is phosphorylated, destabilized, and converted to a transcriptional activator (GLI3A). Required for normal embryonic development. Required for the proper formation of hair follicles and the control of epidermal differentiation (By similarity).